MNXR171390: tetramethylammonium--corrinoid protein Co-methyltransferase

Reaction: Co(I)-[tetramethylammonium-specific corrinoid protein] (MNXM1091085) + tetramethylammonium (MNXM22029) = methyl-Co(III)-[tetramethylammonium-specific corrinoid protein] (MNXM1091086) + trimethylamine (MNXM1094294)
Not balanced or not checked.
Compounds:
- Co(I)-[tetramethylammonium-specific corrinoid protein] (MNXM1091085; rheaG:15462)
- tetramethylammonium (MNXM22029; chebi:46020), C4H12N, charge 1, SMILES C[N+](C)(C)C
- methyl-Co(III)-[tetramethylammonium-specific corrinoid protein] (MNXM1091086; rheaG:15463)
- trimethylamine (MNXM1094294; chebi:58389), C3H10N, charge 1, SMILES C[NH+](C)C
EC numbers: 2.1.1.252 (tetramethylammonium--corrinoid protein Co-methyltransferase)

The same reaction in each source database:
- Rhea 59856: tetramethylammonium + Co(I)-[tetramethylammonium-specific corrinoid protein] + H(+) = methyl-Co(III)-[tetramethylammonium-specific corrinoid protein] + trimethylamine
